Reaction: D-fructose = beta-D-mannose
Mass and charge balanced.
Compounds:
- D-fructose (MNXM1363862; chebi:37721), C6H12O6, charge 0, SMILES OC[C@H]1OC(O)(CO)[C@@H](O)[C@@H]1O
- beta-D-mannose (MNXM731842; chebi:28563), C6H12O6, charge 0, SMILES OC[C@H]1O[C@@H](O)[C@@H](O)[C@@H](O)[C@@H]1O

The same reaction in each source database:
- ModelSEED: beta-D-Mannose = D-Fructose

Names: D-mannose aldose-ketose-isomerase; R00877; mannose isomerase
EC numbers: 5.3.1.7 (mannose isomerase)
Source identifiers: ModelSEED rxn15086
MetaNetX MNXR173130
